Reaction: H2O + Nicotinamide guanine dinucleotide <-> Nicotinamide + GDPribose (SABIO-RK)

Oryctolagus cuniculus: NAD(P)+ nucleosidase (EC 3.2.2.6). Source: Purification and characterization of a pyridine nucleotide glycohydrolase from rabbit spleen (PMID 2613697).
  Nicotinamide guanine dinucleotide + H2O => Nicotinamide + GDPribose; tissue spleen; rate law Michaelis-Menten; pH 6.5, 39 °C; Km(Nicotinamide guanine dinucleotide) 0.00025 M, Vmax/Km(Nicotinamide guanine dinucleotide) 0.25 l g^-1 s^-1, Vmax 6.333e-05 mol s^-1 g^-1, concentration(unknown compound) 0.0037 mg/ml, concentration(Nicotinamide guanine dinucleotide) 0 to 0.004 M